Curated chemical-gene interactions, Comparative Toxicogenomics Database
Organism: Cavia porcellus

Effects on cell and tissue processes:
- the compound inhibits the reaction [Acetylcholine results in increased smooth muscle contraction], in Trachea (PMID 24004608)
- adenosine-3',5'-cyclic phosphorothioate inhibits the reaction [the compound inhibits the reaction [Acetylcholine results in increased smooth muscle contraction]], in Trachea (PMID 24004608)

Compound: A 68930 (MeSH C065380)
